Neutrophil degranulation and myocardial infarction
Neutrophil degranulation and myocardial infarction. Nan Zhang, et al. Cell Commun Signal. 2022;20:50. PMC8996539, F2

The roles and mechanisms of NGAL in ischemic heart disease. NGAL interacted with MMP-9 to increase plaque vulnerability. NGAL has two receptors, the 24p3R, and the megalin receptor. NGAL participates in controlling iron homeostasis, the activation of pro-inflammatory and pro-fibrosis signaling pathways through 24p3R. However, the role of the NGAL-megalin complex has not been well described. NGAL induced the proliferation of human vascular SMC and cardiac fibroblasts, which promoted the development of atherosclerosis and thus the occurrence of myocardial infarction. In addition, NGAL participates in ischemic heart disease by apoptosis, autophagy, and the Erk1/2 pathway. Abridgment NGAL is short for Neutrophil gelatinase-associated lipocalin; MMP-9 is short for matrix metalloproteinases 9; 24p3R is short for 24p3 receptor; ERK1/2 is short for extracellular regulated protein kinases 1/2; NF-κB is short for nuclear factor kappa-B; IκB is short for Inhibitor kappa B; TGF-β is short for Transforming growth factor β; MI is short for myocardial infarction; SMC is short for the smooth muscle cell. The question mark (?) indicates that some discrepancy still exists

Candidate Homo sapiens genes, from OCR of the figure and alias matching: MMP9, NFKB1, LCN2, SLC22A17, MAPK3, DYM, TGFB1, TGFB2, TGFB3
